RHEA:41243: a N-[omega-(9R)-hydroperoxy-(10E,12Z)-octadecadienoyloxy]-acylsphin-4E-enine = a N-[omega-(9R,10R)-epoxy-(13R)-hydroxy-(11E)-octadecenoyloxy]-acylsphing-4E-enine

Left side:
- a N-[omega-(9R)-hydroperoxy-(10E,12Z)-octadecadienoyloxy]-acylsphin-4E-enine [N-[ω-(9R)-hydroperoxy(10E,12Z)-octadecadienoyloxy]acylsphin-4-enine]: CHEBI:77889; formula C37H67NO7R, charge 0; SMILES CCCCC/C=C\C=C\[C@@H](CCCCCCCC(=O)O*C(=O)N[C@@H](CO)[C@H](O)/C=C/CCCCCCCCCCCCC)OO
Right side:
- a N-[omega-(9R,10R)-epoxy-(13R)-hydroxy-(11E)-octadecenoyloxy]-acylsphing-4E-enine [N-[ω-(9R,10R)-epoxy-(13R)-hydroxy-(11E)-octadecenoyloxy]sphing-4-enine]: CHEBI:77891; formula C37H67NO7R, charge 0; SMILES CCCCCCCCCCCCC/C=C/[C@@H](O)[C@H](CO)NC(=O)*OC(=O)CCCCCCC[C@H]1O[C@@H]1/C=C/[C@H](O)CCCCC
Reaction SMILES (left to right): CCCCC/C=C\C=C\[C@@H](CCCCCCCC(=O)O*C(=O)N[C@@H](CO)[C@H](O)/C=C/CCCCCCCCCCCCC)OO>>CCCCCCCCCCCCC/C=C/[C@@H](O)[C@H](CO)NC(=O)*OC(=O)CCCCCCC[C@H]1O[C@@H]1/C=C/[C@H](O)CCCCC
Status: approved, chemically balanced.

Enzymes curated in Swiss-Prot (3 proteins, 3 organisms):
- Homo sapiens (Human): ALOXE3, Hydroperoxide isomerase ALOXE3 (Q9BYJ1; physiological direction left-to-right; experimental; PMID:21558561)
- Mus musculus (Mouse): Aloxe3, Hydroperoxide isomerase ALOXE3 (Q9WV07; physiological direction left-to-right; by similarity)
- Rattus norvegicus (Rat): Aloxe3, Hydroperoxide isomerase ALOXE3 (D3ZKX9; physiological direction left-to-right; by similarity)

Literature: PMID:21558561
